Pathway figure: Selenium regulatory mechanism
Paper: Regulatory mechanisms of nutritional factors on melanin deposition in Taihe Silky Fowls: review. Langlang Fu, et al. Anim Biosci. 2026 Jun;39(6). PMC13243921, F8
Candidate Homo sapiens genes, from OCR of the figure and alias matching: MC1R, TYRP1, MITF

Caption: Diagram of the selenium regulatory mechanism. Under heat stress conditions, cells generate free radicals. Selenium, as an essential component of the active center of glutathione peroxidase (GSH-Px), enhances enzyme activity, promoting its catalysis of reduced glutathione (GSH) to eliminate peroxides and reduce oxidative damage. Concurrently, heat stress impairs melanin synthesis pathways (the α-MSH-MC1R-cAMP-TRP pathway), and appropriate selenium supplementation can reverse this detrimental effect. Data from Xu [97]. Created with BioGDP.com [111]. α-MSH, α-melanocyte-stimulating hormone; MC1R, melanocortin-1 receptor; cAMP, cyclic AMP
